CCDC106: innate immunity interactions
Curated in InnateDB. Organism: Homo sapiens.

- APP physically associates with CCDC106 (physical association). protein array, PMID 21832049